Pathway figure: Molecular Mechanism of Yellow Mushroom (Floccularia luteovirens) Response to Strong Ultraviolet Radiation on the Qinghai-Tibet Plateau
Paper: The Molecular Mechanism of Yellow Mushroom (Floccularia luteovirens) Response to Strong Ultraviolet Radiation on the Qinghai-Tibet Plateau. Jing Guo, et al. Front Microbiol. 2022;13:918491. PMC9251379, F4
Automatic matches of the figure's words to Homo sapiens gene names (unchecked): FLT4, FECH, TH, MAL

Caption: KEGG annotation of DEGs involved in different metabolism pathways. (A) KEGG annotation of proteins encoded by DEGs involved in the phytochrome biosynthesis pathway. The genes whose products are highlighted in red are up-regulated during the FB stages. (B) KEGG annotation of DEGs involved in riboflavin metabolism pathways. Genes highlighted in red are up-regulated during the FB stages. (C) KEGG annotation of DEGs involved in the cell-cycle. DEGs between VM and FB are shown in the cell-cycle pathway at the S, G2, and M phases. Genes whose products are highlighted in red are up-regulated during the FB stages.
